MNXR112376: R08885

Reaction: Rhizocticin C = phosphonoacetaldehyde
Not balanced or not checked.

The same reaction in each source database:
- KEGG R08885: Phosphonoacetaldehyde <=> Rhizocticin C
- ModelSEED rxn15840 (R08885): Phosphonoacetaldehyde = Rhizocticin C
